Phenobarbital (part 7 of 7)
Mus musculus, Comparative Toxicogenomics Database, MeSH D010634

- NR1I3 protein affects the reaction [Phenobarbital results in increased expression of THUMPD1 mRNA] (PMID 19482888)
- NR1I3 protein affects the reaction [Phenobarbital results in increased expression of TINAG mRNA] (PMID 19482888)
- NR1I3 protein affects the reaction [Phenobarbital results in increased expression of TLR12 mRNA] (PMID 19482888)
- NR1I3 protein affects the reaction [Phenobarbital results in increased expression of TM6SF2 mRNA] (PMID 19482888)
- NR1I3 protein affects the reaction [Phenobarbital results in increased expression of TMC5 mRNA] (PMID 19482888)
- NR1I3 protein affects the reaction [Phenobarbital results in increased expression of TMC6 mRNA] (PMID 19482888)
- NR1I3 protein affects the reaction [Phenobarbital results in increased expression of TMEM184B mRNA] (PMID 19482888)
- NR1I3 protein affects the reaction [Phenobarbital results in increased expression of TMEM237 mRNA] (PMID 19482888)
- NR1I3 protein affects the reaction [Phenobarbital results in increased expression of TMEM51 mRNA] (PMID 19482888)
- NR1I3 protein affects the reaction [Phenobarbital results in increased expression of TMEM97 mRNA] (PMID 19482888)
- NR1I3 protein affects the reaction [Phenobarbital results in increased expression of TMPRSS2 mRNA] (PMID 19482888)
- NR1I3 protein affects the reaction [Phenobarbital results in increased expression of TNFAIP6 mRNA] (PMID 19482888)
- NR1I3 protein affects the reaction [Phenobarbital results in increased expression of TOP2A mRNA] (PMID 19482888)
- NR1I3 protein affects the reaction [Phenobarbital results in increased expression of TPD52 mRNA] (PMID 19482888)
- NR1I3 protein affects the reaction [Phenobarbital results in increased expression of TPR mRNA] (PMID 19482888)
- NR1I3 protein affects the reaction [Phenobarbital results in increased expression of TRIB2 mRNA] (PMID 19482888)
- NR1I3 protein affects the reaction [Phenobarbital results in increased expression of TRIM24 mRNA] (PMID 19482888)
- NR1I3 protein affects the reaction [Phenobarbital results in increased expression of TRIM2 mRNA] (PMID 19482888)
- NR1I3 protein affects the reaction [Phenobarbital results in increased expression of TSKU mRNA] (PMID 19482888)
- NR1I3 protein affects the reaction [Phenobarbital results in increased expression of TSPAN15 mRNA] (PMID 19482888)
- NR1I3 protein affects the reaction [Phenobarbital results in increased expression of TSPO mRNA] (PMID 19482888)
- NR1I3 protein affects the reaction [Phenobarbital results in increased expression of TTC38 mRNA] (PMID 19482888)
- NR1I3 protein affects the reaction [Phenobarbital results in increased expression of TTC39A mRNA] (PMID 19482888)
- NR1I3 protein affects the reaction [Phenobarbital results in increased expression of TUBA8 mRNA] (PMID 19482888)
- NR1I3 protein affects the reaction [Phenobarbital results in increased expression of TUBB2A mRNA] (PMID 19482888)
- NR1I3 protein affects the reaction [Phenobarbital results in increased expression of TUBB6 mRNA] (PMID 19482888)
- NR1I3 protein affects the reaction [Phenobarbital results in increased expression of TXNRD1 mRNA] (PMID 19482888)
- NR1I3 protein affects the reaction [Phenobarbital results in increased expression of TXNRD2 mRNA] (PMID 19482888)
- NR1I3 protein affects the reaction [Phenobarbital results in increased expression of UBA7 mRNA] (PMID 19482888)
- NR1I3 protein affects the reaction [Phenobarbital results in increased expression of UBD mRNA] (PMID 19482888)
- NR1I3 protein affects the reaction [Phenobarbital results in increased expression of UBE2C mRNA] (PMID 19482888)
- NR1I3 protein affects the reaction [Phenobarbital results in increased expression of UBE2E2 mRNA] (PMID 19482888)
- NR1I3 protein affects the reaction [Phenobarbital results in increased expression of UBE2T mRNA] (PMID 19482888)
- NR1I3 protein affects the reaction [Phenobarbital results in increased expression of UGT2B34 mRNA] (PMID 19482888)
- NR1I3 protein affects the reaction [Phenobarbital results in increased expression of UNC119B mRNA] (PMID 19482888)
- NR1I3 protein affects the reaction [Phenobarbital results in increased expression of USP18 mRNA] (PMID 19482888)
- NR1I3 protein affects the reaction [Phenobarbital results in increased expression of USP20 mRNA] (PMID 19482888)
- NR1I3 protein affects the reaction [Phenobarbital results in increased expression of USP22 mRNA] (PMID 19482888)
- NR1I3 protein affects the reaction [Phenobarbital results in increased expression of USP2 mRNA] (PMID 19482888)
- NR1I3 protein affects the reaction [Phenobarbital results in increased expression of VLDLR mRNA] (PMID 19482888)
- NR1I3 protein affects the reaction [Phenobarbital results in increased expression of VNN1 mRNA] (PMID 19482888)
- NR1I3 protein affects the reaction [Phenobarbital results in increased expression of VOPP1 mRNA] (PMID 19482888)
- NR1I3 protein affects the reaction [Phenobarbital results in increased expression of WDR1 mRNA] (PMID 19482888)
- NR1I3 protein affects the reaction [Phenobarbital results in increased expression of WEE1 mRNA] (PMID 19482888)
- NR1I3 protein affects the reaction [Phenobarbital results in increased expression of WIF1 mRNA] (PMID 19482888)
- NR1I3 protein affects the reaction [Phenobarbital results in increased expression of WIPF3 mRNA] (PMID 19482888)
- NR1I3 protein affects the reaction [Phenobarbital results in increased expression of WWTR1 mRNA] (PMID 19482888)
- NR1I3 protein affects the reaction [Phenobarbital results in increased expression of XDH mRNA] (PMID 19482888)
- NR1I3 protein affects the reaction [Phenobarbital results in increased expression of ZFAND2A mRNA] (PMID 19482888)
- NR1I3 protein affects the reaction [Phenobarbital results in increased expression of ZFP503 mRNA] (PMID 19482888)
- NR1I3 protein affects the reaction [Phenobarbital results in increased expression of ZFP704 mRNA] (PMID 19482888)
- NR1I3 protein affects the reaction [Phenobarbital results in increased expression of ZNRF3 mRNA] (PMID 19482888)
- NR1I3 protein affects the reaction [Phenobarbital results in increased expression of ZWILCH mRNA] (PMID 19482888)
- NR1I3 protein affects the susceptibility to Phenobarbital (PMID 17557908, 23721867)
- NR1I3 protein promotes the reaction [Phenobarbital inhibits the reaction [Lithocholic Acid results in decreased expression of UGT1A1 mRNA]] (PMID 19196849)
- NR1I3 protein promotes the reaction [Phenobarbital inhibits the reaction [Lithocholic Acid results in increased abundance of Bile Acids and Salts]] (PMID 19196849)
- NR1I3 protein promotes the reaction [Phenobarbital results in decreased expression of OPLAH mRNA] (PMID 19850644)
- NR1I3 protein promotes the reaction [Phenobarbital results in decreased expression of PIM3 mRNA] (PMID 19850644)
- NR1I3 protein promotes the reaction [Phenobarbital results in decreased expression of SERPINA3K mRNA] (PMID 19850644)
- NR1I3 protein promotes the reaction [Phenobarbital results in decreased expression of SLC22A7 mRNA] (PMID 19850644)
- NR1I3 protein promotes the reaction [Phenobarbital results in decreased expression of STEAP4 mRNA] (PMID 19850644)
- NR1I3 protein promotes the reaction [Phenobarbital results in decreased expression of TSC22D1 mRNA] (PMID 19850644)
- NR1I3 protein promotes the reaction [Phenobarbital results in increased expression of ORMDL3 mRNA] (PMID 19850644)
- NR1I3 protein promotes the reaction [Phenobarbital results in increased expression of PCTP mRNA] (PMID 19850644)
- NR1I3 protein promotes the reaction [Phenobarbital results in increased expression of PDGFA mRNA] (PMID 19482888)
- NR1I3 protein promotes the reaction [Phenobarbital results in increased expression of PLA2G6 mRNA] (PMID 19850644)
- NR1I3 protein promotes the reaction [Phenobarbital results in increased expression of POR mRNA] (PMID 19850644)
- NR1I3 protein promotes the reaction [Phenobarbital results in increased expression of ROCK2 mRNA] (PMID 19482888)
- NR1I3 protein promotes the reaction [Phenobarbital results in increased expression of RRAS mRNA] (PMID 19482888)
- NR1I3 protein promotes the reaction [Phenobarbital results in increased expression of SLCO1A4 mRNA] (PMID 19850644)
- NR1I3 protein promotes the reaction [Phenobarbital results in increased expression of SULT1D1 mRNA] (PMID 19850644)
- NR1I3 protein promotes the reaction [Phenobarbital results in increased expression of TGFBR2 mRNA] (PMID 19482888)
- NR1I3 protein promotes the reaction [Phenobarbital results in increased expression of TSKU mRNA] (PMID 19850644)
- NR1I3 protein promotes the reaction [Phenobarbital results in increased expression of WNT5A mRNA] (PMID 19482888)
- NR1I3 protein results in increased susceptibility to Phenobarbital (PMID 19136022, 23531792)
- NR1I3 results in increased susceptibility to Phenobarbital (PMID 20371638)
- Phenobarbital affects the localization of and results in increased activity of NR1I3 protein (PMID 20816995)
- Phenobarbital binds to and results in increased activity of NR1I3 protein (PMID 15919853, 15986414, 18832183)
- Phenobarbital promotes the reaction [Lithocholic Acid affects the localization of and results in increased activity of NR1I3 protein] (PMID 19433268)
- [Phenobarbital results in increased activity of NR1I3 protein] which results in decreased susceptibility to Lithocholic Acid (PMID 19196849)
- [Phenobarbital results in increased activity of NR1I3 protein] which results in increased expression of PAPSS2 mRNA (PMID 14742670)
- [Phenobarbital results in increased activity of NR1I3 protein] which results in increased expression of SULT2A1 mRNA (PMID 14742670)
- Phenobarbital results in increased localization of and results in increased activity of NR1I3 protein (PMID 16109766)
- [Diethylnitrosamine co-treated with Phenobarbital] results in increased expression of NT5E mRNA (PMID 24535843)
- [Diethylnitrosamine co-treated with Phenobarbital] results in decreased expression of NTN1 mRNA (PMID 24535843)
- [Diethylnitrosamine co-treated with Phenobarbital] results in increased expression of NUSAP1 mRNA (PMID 24535843)
- [Diethylnitrosamine co-treated with Phenobarbital] results in increased expression of NXPE2 mRNA (PMID 24535843)
- [Diethylnitrosamine co-treated with Phenobarbital] results in increased expression of PBK mRNA (PMID 24535843)
- [Diethylnitrosamine co-treated with Phenobarbital] results in increased expression of PCDH17 mRNA (PMID 24535843)
- [Diethylnitrosamine co-treated with Phenobarbital] results in decreased expression of PCK1 mRNA (PMID 24535843)
- [Diethylnitrosamine co-treated with Phenobarbital] results in decreased expression of PDGFRA mRNA (PMID 24535843)
- [Diethylnitrosamine co-treated with Phenobarbital] results in increased expression of PHLDA2 mRNA (PMID 24535843)
- [Diethylnitrosamine co-treated with Phenobarbital] results in decreased expression of PLCE1 mRNA (PMID 24535843)
- [Diethylnitrosamine co-treated with Phenobarbital] results in increased expression of PLS1 mRNA (PMID 24535843)
- [Diethylnitrosamine co-treated with Phenobarbital] results in increased expression of POR mRNA (PMID 15492232)
- [Diethylnitrosamine co-treated with Phenobarbital] results in decreased expression of PPARGC1B mRNA (PMID 24535843)
- [Methionine co-treated with Choline co-treated with Folic Acid co-treated with Betaine co-treated with Vitamin B 12 co-treated with Zinc co-treated with Phenobarbital] results in increased expression of PRSS8 mRNA (PMID 33549593)
- [Diethylnitrosamine co-treated with Phenobarbital] results in decreased expression of PSMD9 mRNA (PMID 24535843)
- [Diethylnitrosamine co-treated with Phenobarbital] results in decreased expression of PTBP1 mRNA (PMID 24535843)
- [Diethylnitrosamine co-treated with Phenobarbital] results in decreased expression of PTH1R mRNA (PMID 24535843)
- [Diethylnitrosamine co-treated with Phenobarbital] results in increased expression of PTPN14 mRNA (PMID 24535843)
- [Diethylnitrosamine co-treated with Phenobarbital] results in increased expression of PTTG1 mRNA (PMID 24535843)
- [Diethylnitrosamine co-treated with Phenobarbital] results in increased expression of RACGAP1 mRNA (PMID 24535843)
- [Diethylnitrosamine co-treated with Phenobarbital] results in increased expression of RAD51 mRNA (PMID 24535843)
- [Diethylnitrosamine co-treated with Phenobarbital] results in decreased expression of RANBP3L mRNA (PMID 24535843)
- [Diethylnitrosamine co-treated with Phenobarbital] results in decreased expression of RASGEF1B mRNA (PMID 24535843)
- [Diethylnitrosamine co-treated with Phenobarbital] results in increased expression of RBL1 mRNA (PMID 24535843)
- [Diethylnitrosamine co-treated with Phenobarbital] results in increased expression of RBP7 mRNA (PMID 24535843)
- [Diethylnitrosamine co-treated with Phenobarbital] results in increased expression of RDH9 mRNA (PMID 24535843)
- [Diethylnitrosamine co-treated with Phenobarbital] results in decreased expression of RECK mRNA (PMID 24535843)
- [Diethylnitrosamine co-treated with Phenobarbital] results in decreased expression of RGS4 mRNA (PMID 24535843)
- [Diethylnitrosamine co-treated with Phenobarbital] results in increased expression of RIAN mRNA (PMID 24535843)
- [Diethylnitrosamine co-treated with Phenobarbital] results in decreased expression of RPS4L mRNA (PMID 24535843)
- [Diethylnitrosamine co-treated with Phenobarbital] results in increased expression of RRM2 mRNA (PMID 24535843)
- [Methionine co-treated with Choline co-treated with Folic Acid co-treated with Betaine co-treated with Vitamin B 12 co-treated with Zinc co-treated with Phenobarbital] results in increased expression of RRM2 mRNA (PMID 33549593)
- [Diethylnitrosamine co-treated with Phenobarbital] results in decreased expression of RSPO3 mRNA (PMID 24535843)
- [Diethylnitrosamine co-treated with Phenobarbital] results in increased expression of RTN4 mRNA (PMID 24535843)
- [Diethylnitrosamine co-treated with Phenobarbital] results in increased expression of S100A11 mRNA (PMID 24535843)
- [Methionine co-treated with Choline co-treated with Folic Acid co-treated with Betaine co-treated with Vitamin B 12 co-treated with Zinc co-treated with Phenobarbital] results in increased expression of S100A8 mRNA (PMID 33549593)
- [Diethylnitrosamine co-treated with Phenobarbital] results in decreased expression of SCARA3 mRNA (PMID 24535843)
- [Diethylnitrosamine co-treated with Phenobarbital] results in increased expression of SCARA5 mRNA (PMID 24535843)
- [Diethylnitrosamine co-treated with Phenobarbital] results in decreased expression of SDS mRNA (PMID 24535843)
- [Diethylnitrosamine co-treated with Phenobarbital] results in decreased expression of SDSL mRNA (PMID 24535843)
- [Diethylnitrosamine co-treated with Phenobarbital] results in increased expression of SECTM1A mRNA (PMID 24535843)
- [Diethylnitrosamine co-treated with Phenobarbital] results in increased expression of SEMA3B mRNA (PMID 24535843)
- [Diethylnitrosamine co-treated with Phenobarbital] results in increased expression of SERPINB6A mRNA (PMID 24535843)
- [Diethylnitrosamine co-treated with Phenobarbital] results in increased expression of SIDT1 mRNA (PMID 24535843)
- [Diethylnitrosamine co-treated with Phenobarbital] results in increased expression of SLC10A2 mRNA (PMID 24535843)
- [Diethylnitrosamine co-treated with Phenobarbital] results in increased expression of SLC13A3 mRNA (PMID 24535843)
- [Diethylnitrosamine co-treated with Phenobarbital] results in increased expression of SLC1A4 mRNA (PMID 24535843)
- [Diethylnitrosamine co-treated with Phenobarbital] results in increased expression of SLC25A30 mRNA (PMID 24535843)
- [Diethylnitrosamine co-treated with Phenobarbital] results in decreased expression of SLC38A3 mRNA (PMID 24535843)
- [Diethylnitrosamine co-treated with Phenobarbital] results in increased expression of SLC39A2 mRNA (PMID 24535843)
- [Diethylnitrosamine co-treated with Phenobarbital] results in decreased expression of SLCO2A1 mRNA (PMID 24535843)
- [Diethylnitrosamine co-treated with Phenobarbital] results in increased expression of SLPI mRNA (PMID 24535843)
- [Diethylnitrosamine co-treated with Phenobarbital] results in decreased expression of SNTG2 mRNA (PMID 24535843)
- [Diethylnitrosamine co-treated with Phenobarbital] results in increased expression of SPARCL1 mRNA (PMID 24535843)
- [Diethylnitrosamine co-treated with Phenobarbital] results in increased expression of SPRR1A mRNA (PMID 24535843)
- [Diethylnitrosamine co-treated with Phenobarbital] results in increased expression of SRXN1 mRNA (PMID 24535843)
- [Diethylnitrosamine co-treated with Phenobarbital] results in decreased expression of STEAP2 mRNA (PMID 24535843)
- [Methionine co-treated with Choline co-treated with Folic Acid co-treated with Betaine co-treated with Vitamin B 12 co-treated with Zinc co-treated with Phenobarbital] results in increased expression of SULT1E1 mRNA (PMID 33549593)
- [Diethylnitrosamine co-treated with Phenobarbital] results in decreased expression of SULT2A8 mRNA (PMID 24535843)
- [Diethylnitrosamine co-treated with Phenobarbital] results in decreased expression of SULT5A1 mRNA (PMID 24535843)
- [Diethylnitrosamine co-treated with Phenobarbital] results in decreased expression of TAT mRNA (PMID 24535843)
- [Diethylnitrosamine co-treated with Phenobarbital] results in decreased expression of TCF21 mRNA (PMID 24535843)
- [Diethylnitrosamine co-treated with Phenobarbital] results in decreased expression of TENT5A mRNA (PMID 24535843)
- [Diethylnitrosamine co-treated with Phenobarbital] results in decreased expression of TENT5C mRNA (PMID 24535843)
- TGFB2 gene mutant form results in increased susceptibility to [Diethylnitrosamine co-treated with Phenobarbital] (PMID 11526486)
- [Diethylnitrosamine co-treated with Phenobarbital] results in decreased expression of THEM5 mRNA (PMID 24535843)
- [Diethylnitrosamine co-treated with Phenobarbital] results in decreased expression of TIAM2 mRNA (PMID 24535843)
- [Diethylnitrosamine co-treated with Phenobarbital] results in increased expression of TINAG mRNA (PMID 24535843)
- [Diethylnitrosamine co-treated with Phenobarbital] results in increased expression of TMTC4 mRNA (PMID 24535843)
- [Diethylnitrosamine co-treated with Phenobarbital] results in increased expression of TNFRSF19 mRNA (PMID 24535843)
- [Diethylnitrosamine co-treated with Phenobarbital] results in increased expression of TOP2A mRNA (PMID 24535843)
- [Diethylnitrosamine co-treated with Phenobarbital] results in increased expression of TPM1 mRNA (PMID 24535843)
- [Diethylnitrosamine co-treated with Phenobarbital] results in increased expression of TSHZ2 mRNA (PMID 24535843)
- [Diethylnitrosamine co-treated with Phenobarbital] results in decreased expression of TSPYL4 mRNA (PMID 24535843)
- [Diethylnitrosamine co-treated with Phenobarbital] results in decreased expression of TSTD1 mRNA (PMID 24535843)
- [Diethylnitrosamine co-treated with Phenobarbital] results in increased expression of TTK mRNA (PMID 24535843)
- [Diethylnitrosamine co-treated with Phenobarbital] results in increased expression of UAP1L1 mRNA (PMID 24535843)
- [Diethylnitrosamine co-treated with Phenobarbital] results in increased expression of UBD mRNA (PMID 24535843)
- [Diethylnitrosamine co-treated with Phenobarbital] results in increased expression of UBE2C mRNA (PMID 24535843)
- [Diethylnitrosamine co-treated with Phenobarbital] results in decreased expression of UCK2 mRNA (PMID 24535843)
- Phenobarbital inhibits the reaction [Lithocholic Acid results in decreased expression of UGT1A1 mRNA] (PMID 19196849)
- Phenobarbital results in increased expression of and results in increased activity of UGT1A1 protein (PMID 20932986)
- [Diethylnitrosamine co-treated with Phenobarbital] results in increased expression of VOPP1 mRNA (PMID 24535843)
- [Diethylnitrosamine co-treated with Phenobarbital] results in decreased expression of WFDC15B mRNA (PMID 24535843)
- [Diethylnitrosamine co-treated with Phenobarbital] results in decreased expression of WFDC2 mRNA (PMID 24535843)
- [Diethylnitrosamine co-treated with Phenobarbital] results in decreased expression of WSB1 mRNA (PMID 24535843)
- [Diethylnitrosamine co-treated with Phenobarbital] results in increased expression of ZWILCH mRNA (PMID 24535843)

Effects on cell and tissue processes:
- [Phenobarbital results in increased negative regulation of oxidoreductase activity] which results in decreased alkane 1-monooxygenase activity, in Microsomes, Liver (PMID 32320717)
- BAX protein affects the reaction [Phenobarbital results in increased apoptotic process], in Hepatocytes, Cell Line, Transformed (PMID 9230198)
- MYC protein affects the reaction [Phenobarbital results in increased apoptotic process], in Hepatocytes, Cell Line, Transformed (PMID 9230198)
- Phenobarbital affects apoptotic process, in Hepatocytes (PMID 17963809)
- Phenobarbital inhibits the reaction [MYC protein results in increased apoptotic process], in Hepatocytes (PMID 10449034)
- Phenobarbital results in increased apoptotic process, in Hepatocytes, Cell Line, Transformed (PMID 9230198)
- Phenobarbital results in increased ATP metabolic process, in Liver, Hepatocytes, Cells, Cultured (PMID 32320717)
- [Phenobarbital results in increased ATP metabolic process] which results in decreased abundance of Adenosine Triphosphate, in Liver, Hepatocytes, Cells, Cultured (PMID 32320717)
- Phenobarbital results in increased cell population proliferation, in Hepatocytes (PMID 17963809, 33398415, 35881160)
- Phenobarbital results in increased cell population proliferation, in Liver, Hepatocytes (PMID 23626729)
- Phenobarbital results in increased cell population proliferation, in Liver (PMID 34813904)
- [Phenobarbital results in increased cell population proliferation] which results in increased expression of MKI67 protein, in Liver (PMID 34813904)
- Pregnenolone Carbonitrile promotes the reaction [Phenobarbital results in increased cell population proliferation], in Liver, Hepatocytes (PMID 23626729)
- Pregnenolone Carbonitrile promotes the reaction [Phenobarbital results in increased cell population proliferation], in Hepatocytes (PMID 33398415)
- Phenobarbital results in increased cellular response to DNA damage stimulus, in Liver (PMID 29777724)
- [AGT protein co-treated with Phenobarbital] affects collagen fibril organization, in Arteries (PMID 34796763)
- DAPK1 protein affects the reaction [[AGT protein co-treated with Phenobarbital] affects collagen fibril organization], in Arteries (PMID 34796763)
- [Methionine co-treated with Choline co-treated with Folic Acid co-treated with Betaine co-treated with Vitamin B 12 co-treated with Zinc] inhibits the reaction [[Phenobarbital affects DNA methylation] which results in decreased abundance of 5-hydroxymethylcytosine], in Liver (PMID 33549593)
- Phenobarbital affects DNA methylation, in Liver (PMID 33549593)
- [Phenobarbital affects DNA methylation] which results in decreased abundance of 5-hydroxymethylcytosine, in Liver (PMID 33549593)
- Phenobarbital results in increased DNA replication, in Liver, Hepatocytes (PMID 25145657)
- Phenobarbital results in increased DNA replication, in Hepatocytes (PMID 32435917)
- Phenobarbital results in increased DNA synthesis involved in DNA replication, in Liver, Hepatocytes (PMID 32320717)
- Phenobarbital results in increased DNA synthesis involved in DNA replication, in Liver (PMID 29425889)
- Phenobarbital results in increased DNA synthesis involved in DNA replication, in Hepatocytes, Cells, Cultured (PMID 29425889)
- OTC protein affects the reaction [Phenobarbital results in increased glycine N-benzoyltransferase activity], in Liver (PMID 2818615)
- Phenobarbital results in increased glycine N-benzoyltransferase activity, in Liver (PMID 2818615)
- Phenobarbital inhibits the reaction [decamethrin results in increased monoatomic ion transport], in Nervous System, Cell Line, Tumor (PMID 2167745)
- Phenobarbital results in increased multidimensional cell growth, in Liver, Hepatocytes (PMID 32320717)
- Phenobarbital results in increased ncRNA transcription, in Liver (PMID 28541575)
- Phenobarbital results in increased negative regulation of oxidoreductase activity, in Microsomes, Liver (PMID 32320717)
- [Phenobarbital results in increased negative regulation of oxidoreductase activity] which results in decreased palmitoyl-CoA oxidase activity, in Microsomes, Liver (PMID 32320717)
- Phenobarbital results in increased negative regulation of thyroid hormone generation, in Plasma (PMID 19760798)
- [Phenobarbital results in increased negative regulation of thyroid hormone generation] which results in decreased secretion of Thyroxine, in Plasma (PMID 19760798)
- [Phenobarbital results in increased negative regulation of thyroid hormone generation] which results in decreased secretion of Triiodothyronine, in Plasma (PMID 19760798)
- NR1I3 gene mutant form inhibits the reaction [Phenobarbital results in increased oxidative demethylation], in Liver (PMID 28218408)
- NR1I3 gene mutant form inhibits the reaction [[Phenobarbital results in increased oxidative demethylation] which results in increased oxidation of 7-benzyloxyquinoline], in Liver (PMID 28218408)
- Phenobarbital results in increased oxidative demethylation, in Liver (PMID 28218408)
- [Phenobarbital results in increased oxidative demethylation] which results in increased oxidation of 7-benzyloxyquinoline, in Liver (PMID 28218408)
- Phenobarbital results in increased oxidoreductase activity, acting on paired donors, with incorporation or reduction of molecular oxygen, reduced flavin or flavoprotein as one donor, and incorporation of one atom of oxygen, in Microsomes, Liver (PMID 29425889)
- Phenobarbital results in increased oxidoreductase activity, acting on paired donors, with incorporation or reduction of molecular oxygen, reduced flavin or flavoprotein as one donor, and incorporation of one atom of oxygen, in Hepatocytes, Cells, Cultured (PMID 29425889)
- [Phenobarbital results in increased positive regulation of monooxygenase activity] which results in increased oxidoreductase activity, acting on paired donors, with incorporation or reduction of molecular oxygen, reduced flavin or flavoprotein as one donor, and incorporation of one atom of oxygen, in Microsomes, Liver (PMID 32320717)
- Phenobarbital promotes the reaction [1-Methyl-4-phenyl-1,2,3,6-tetrahydropyridine results in increased positive regulation of cell death], in Brain, Neurons (PMID 1933335)
- NR1I3 gene mutant form inhibits the reaction [Phenobarbital results in increased positive regulation of DNA biosynthetic process], in Liver (PMID 28218408)
- Phenobarbital results in increased positive regulation of DNA biosynthetic process, in Liver (PMID 28218408)
- Phenobarbital results in increased positive regulation of monooxygenase activity, in Microsomes, Liver (PMID 32320717)
- [Phenobarbital results in increased positive regulation of monooxygenase activity] which results in increased testosterone 6-beta-hydroxylase activity, in Microsomes, Liver (PMID 32320717)
- Phenobarbital promotes the reaction [[isaxonine co-treated with NADP co-treated with Oxygen] results in increased protein modification process], in Microsomes, Liver (PMID 6547179)
- Phenobarbital promotes the reaction [isaxonine results in increased protein modification process], in Liver (PMID 6547179)
- CHRNA5 protein affects the reaction [Phenobarbital results in decreased righting reflex] (PMID 29944862)
- Glycyrrhiza glabra extract inhibits the reaction [Lipopolysaccharides promotes the reaction [Phenobarbital results in decreased righting reflex]] (PMID 37115471)
- Glycyrrhizic Acid inhibits the reaction [Lipopolysaccharides promotes the reaction [Phenobarbital results in decreased righting reflex]] (PMID 37115471)
- Lipopolysaccharides promotes the reaction [Phenobarbital results in decreased righting reflex] (PMID 37115471)
- liquiritin inhibits the reaction [Lipopolysaccharides promotes the reaction [Phenobarbital results in decreased righting reflex]] (PMID 37115471)
- Phenobarbital results in decreased righting reflex (PMID 29944862, 37115471)
